A biochemical reaction

[Equation]
2-Methylcitrate + CoA <=> Propanoyl-CoA + Oxaloacetate + H2O

[Compounds]
- H2O (C00001, H2O)
- CoA (C00010, C21H36N7O16P3S)
- Oxaloacetate (C00036, C4H4O5)
- Propanoyl-CoA (C00100, C24H40N7O17P3S)
- 2-Methylcitrate (C02225, C7H10O7)

[Substrate-product pairs]
- CoA / Propanoyl-CoA (RC00004)
- Oxaloacetate / 2-Methylcitrate (RC00406)
- Propanoyl-CoA / 2-Methylcitrate (RC02827)

[Pathways]
- Propanoate metabolism (map00640)
- Metabolic pathways (map01100)

The reaction described above: propanoyl-CoA:oxaloacetate C-propanoyltransferase (thioester-hydrolysing, 1-carboxyethyl-forming)
KEGG reaction R00931
Also called: 2-methylcitrate oxaloacetate-lyase

[Enzymes]
- 4.1.3.32 2,3-dimethylmalate lyase (EC 2.3.3.5)

[Orthologs]
- 2-methylcitrate synthase (prpC, K01659): E. coli prpC
- 2-methylcitrate synthase (MCSA, K27797)

[Cross-references]
- RHEA: 23783
